# signal recognition particle 4.5S RNA
KEGG ortholog K01983
Symbol: ffs

Pathways:
  Protein export (map03060)

Functional classification:
  KEGG Orthology (KO) > Brite Hierarchies > RNA family > Non-coding RNAs
  Non-coding RNAs > Other prokaryotic RNA > Basic functional RNA

Genes in model organisms:
  Escherichia coli K-12 MG1655: ffs
  Bacillus subtilis subsp. subtilis 168: scr
  Mycobacterium tuberculosis H37Rv: C8
  Pseudomonas aeruginosa PAO1: ffs

References:
  Pool MR. Getting to the membrane: how is co-translational protein targeting to the endoplasmic reticulum regulated? Biochem Soc Trans 31:1232-7 (2003) doi:10.1042/bst0311232
  Muller M et al. Protein traffic in bacteria: multiple routes from the ribosome to and across the membrane. Prog Nucleic Acid Res Mol Biol 66:107-57 (2001) doi:10.1016/S0079-6603(00)66028-2
